# HutC regulon

Organism: Vibrio parahaemolyticus RIMD 2210633
Source: RegPrecise 3
Regulator type: Transcription factor
Regulation mode: repressor
Size: 5 genes in 2 operons
Method: comparative genomics reconstruction; positions are relative to the first gene's start codon

Regulated operons:
- hutC. Site: GTATTTGTATAGTCAATTTA at -32 (score 4.6). Genes: hutC (VP1277): Histidine utilization repressor, GntR family.
- hutI-hutG2-hutU-hutH. Site: TTATTTGTATATACATTTAA at -48 (score 6). Genes: hutI (VP1276): Imidazolonepropionase (EC 3.5.2.7); hutG2 (VP1275): Formiminoglutamase (EC 3.5.3.8); hutU (VP1274): Urocanate hydratase (EC 4.2.1.49); hutH (VP1273): Histidine ammonia-lyase (EC 4.3.1.3).

Biological process: Histidine utilization
Effector: cis-Urocanic acid
Regulator family: GntR/Others
Regulator locus tag: VP1277
Regulog: HutC - Vibrionales
